PLEC: innate immunity interactions
Curated in InnateDB. Organism: Homo sapiens.

- BMI1 interacts with PLEC (physical association). coimmunoprecipitation, epithelial cell, prostate gland, PMID 24457600; affinity chromatography technology, PMID 24457600
- Complex of 7 interactors (physical association). pull down, epithelial cell, cervical cancer cell line, PMID 22483800
- EED interacts with PLEC (physical association). anti bait coimmunoprecipitation, epithelial cell, prostate gland, PMID 24457600; affinity chromatography technology, PMID 24457600
- EZH2 interacts with PLEC (physical association). anti bait coimmunoprecipitation, epithelial cell, prostate gland, PMID 24457600; affinity chromatography technology, PMID 24457600
- ISG15 interacts with PLEC (physical association). affinity chromatography technology, PMID 16009940; unspecified method, epithelial cell, cervical cancer cell line, PMID 16009940
- PLEC interacts with CXCR4 (physical association). anti tag coimmunoprecipitation, epithelial cell, embryonic kidney cell line, PMID 18155192
- PLEC interacts with TSGA10 (physical association). affinity chromatography technology, macrophage, peripheral blood, PMID 20797700